SCMH1 (Homo sapiens): relations recorded in Comparative Toxicogenomics Database
Gene-to-gene relations here were derived automatically, often by joining two papers through a shared chemical. They need not mean that one gene acts on the other.

SCMH1 has its expression controlled by INS [PMID 28628672].
SCMH1 is affected by 2,3,7,8-tetrachlorodibenzodioxine [PMID 20055451, 20106945, 21632981]; 3',5'-cyclic UMP; 3-isobutyl-1-methyl-7H-xanthine [PMID 28628672]; FR900359 [PMID 37730182]; N(alpha)-methyl-L-tryptophan [PMID 31054353]; Vitamin E [PMID 19244175]; acrylamide [PMID 32763439]; all-trans-retinoic acid [PMID 21934132]; aristolochic acid A [PMID 33212167]; benzo[a]pyrene [PMID 20106945, 21632981, 27901495]; benzo[e]pyrene [PMID 30157460]; bisphenol A [PMID 29275510]; bisphenol F [PMID 28628672]; butanal [PMID 26079696]; copper(II) sulfate [PMID 19549813]; cyclosporin A [PMID 20106945, 25562108]; dexamethasone [PMID 28628672]; formaldehyde [PMID 23649840]; indometacin [PMID 28628672]; methapyrilene [PMID 30157460]; perfluorononanoic acid [PMID 32588087]; quercetin [PMID 21632981]; urethane [PMID 28818685]; valproic acid [PMID 29154799].